2-dehydropantolactone reductase
KEGG ortholog K19654
Symbol: CPR-C2
EC: 1.1.1.358

Functional classification:
- KEGG Orthology (KO) > Not Included in Pathway or Brite > Unclassified: metabolism > Enzymes with EC numbers
- Enzymes > 1. Oxidoreductases > 1.1  Acting on the CH-OH group of donors > 1.1.1  With NAD+ or NADP+ as acceptor > 1.1.1.358  2-dehydropantolactone reductase

References:
- Hata H et al. Ketopantoyl-lactone reductase from Candida parapsilosis: purification and characterization as a conjugated polyketone reductase. Biochim Biophys Acta 990:175-81 (1989) PMID:2644973
